Maqui Berry and Ginseng Extracts Reduce Cigarette Smoke-Induced Cell Injury in a 3D Bone Co-Culture Model
Maqui Berry and Ginseng Extracts Reduce Cigarette Smoke-Induced Cell Injury in a 3D Bone Co-Culture Model. Huizhi Guo, et al. Antioxidants (Basel). 2022 Dec;11(12):2460. PMC9774157, F6

Diagram of the effects of MBE and GE on preventing CSE-induced bone cell damage. Both CSE and antioxidants could activate the Nrf2 signaling pathway. The dissociation of Keap1/Nrf 2 complexes prevents the degradation of transcription factor Nrf2 and, consequently, results in the activation of Nrf2. Combined with antioxidant response element (ARE) promoter, phosphorylated Nrf2 (p-Nrf2) triggers the antioxidative transcription of SOD1. Then, the antioxidative defense system enhances osteogenesis in the SCP-1/THP-1 co-culture system. However, the slight activation of the Nrf2 signaling pathway by CSE could not inhibit the oxidative damage in osteoblasts. This led to decreased OPG secretion by osteoblasts and, thus, an increase in the RANKL: OPG ratio. Through the interaction between RANKL and RANK (RANKL receptor), increased RANKL activated the NF-κB pathway. In addition, CSE also upregulated the NF-κB pathway in the co-culture system. CSE promotes the expression of phosphorylation ERK 1/2 via the production of reactive oxygen species (ROS). ROS-induced inhibitor of kappa B kinase beta (IKKβ) results in the degradation of IκB-α and the activation of NF-κB. Transcriptional factor NF-κB promoted the expression of osteoclast-related genes and osteoclastogenesis. The black and green arrows represent the activity of CSE and antioxidants (MBE or GE), respectively.

Possible Homo sapiens genes, matched automatically to the figure's text: KEAP1, 100187907, MMP9, NFATC1
